Known Wnt signaling pathways
The Wnts. Jeffrey R Miller. Genome Biol. 2002;3(1):reviews3001.1-reviews3001.15. PMC150458, Figure 3

The known Wnt signaling pathways. (a) In the Wnt/β-catenin pathway, Wnt signaling depends on the steady-state levels of the multi-functional protein β-catenin. In the absence of Wnt signal, a multi-protein destruction complex that includes the adenomatous polyposis coli protein (APC) and a member of the Axin family facilitates the phosphorylation of β-catenin by glycogen synthase kinase 3 (GSK3). GSK3 substrates also include APC and Axin; phosphorylation of each of these proteins leads to enhanced binding of β-catenin. Phosphorylated β-catenin is bound by the F-box protein β-TrCP, a component of an E3 ubiquitin ligase complex, and is ubiquitinated; the ubiquitin tag marks β-catenin for destruction by the proteasome. When a cell is exposed to a Wnt, the Wnt interacts with its coreceptors Frizzled and LRP. Activation of Frizzled and LRP leads to the phosphorylation of Dishevelled (Dsh), a cytoplasmic scaffold protein, perhaps through stimulation of casein kinase Iε (CKIε) and/or casein kinase II (CKII). Dsh then functions through its interaction with Axin to antagonize GSK3, preventing the phosphorylation and ubiquitination of β-catenin. In vertebrates, inhibition of GSK3 may involve the activity of GSK3 binding protein (GBP/Frat), which binds to both Dsh and GSK3 and can promote dissociation of GSK3 from the destruction complex. Unphosphorylated β-catenin escapes degradation, accumulates in the cell, and enters the nucleus, where it interacts with members of the TCF/LEF family of HMG-domain transcription factors to stimulate expression of target genes. In addition to the components of the Wnt/β-catenin pathway described here, many additional proteins with potential roles in regulating Wnt/β-catenin signaling have been reported including the phosphatase PP2A and the kinases Akt/protein kinase B, integrin-linked kinase (ILK), and PKC. (b) Signaling through the Wnt/Ca2+pathway appears to involve activation of the two pertussis-toxin-sensitive G proteins, Gαo and G.αt, in combination with Gβ2 [34,35]. G-protein activation then leads to an increase in intracellular Ca2+ and the subsequent stimulation of Ca2+/calmodulin-dependent kinase II (CamKII) [37]. Activation of the Wnt/Ca2+pathway also results in stimulation of PKC activity in the form of the translocation of PKC to the plasma membrane [34]. Downstream targets of the Wnt/Ca2+pathway have not been identified. (c) The Wnt/polarity pathway, which regulates cytoskeletal organization; the Drosophila Wnt/polarity pathway that regulates the polarity of trichomes in the wing is shown as an example. In this case, the nature of the polarity signal is not known.

Candidate Homo sapiens genes, from OCR of the figure and alias matching: CTNNB1, APC, RHOA, CA1
